Organism: Homo sapiens

Regulation collected from pathway and interaction resources:
ATR (Serine/threonine-protein kinase ATR) activates [this gene product] [ACSN, HPRD, PhosphoPoint, PhosphoSite, REACH, RLIMS-P, SIGNOR, SPIKE, Sparser, iPTMnet, phosphoELM; PMID 11877377, 15459660, 15798197, 16540648, 17102137, 17116885, 17296725, 17384638, 17582221, 18677104, 19004803, 19282663, 19622404, 19793801, 18790090, 20451471, 23178497, 23861882, 24947324, 25912875, 27247238, 27827925, 29124689, 30327428, 34064641, 18594563, 19586908]
PRKDC (DNA-dependent protein kinase catalytic subunit) acts on [this gene product] [HINT, HPRD, PhosphoPoint, PhosphoSite, iPTMnet, phosphoELM; PMID 16540648, 20304803, 19586908, 23178497, 30327428, 31906898]
HERC2 (E3 ubiquitin-protein ligase HERC2) inhibits [this gene product] [HINT, IntAct, SIGNOR, SPIKE; PMID 20304803, 23178497, 33961781]
ATM (Serine-protein kinase ATM) acts on [this gene product] [HPRD, PhosphoPoint, PhosphoSite, SIGNOR, SPIKE, iPTMnet, phosphoELM; PMID 16540648, 17525332]
RAD23B (Lysine-specific demethylase RAD23B) activates [this gene product] [SIGNOR, SPIKE; PMID 24086043, 16713569]
SIRT1 (NAD-dependent protein deacetylase sirtuin-1) activates [this gene product] [IntAct, REACH, SIGNOR; PMID 20670893, 30327428]
BMAL1+CLOCK complex activates [this gene product] [SPIKE; PMID 19164551]
ERCC8 (DNA excision repair protein ERCC-8) activates [this gene product] [SPIKE; PMID 8999876]
PPM1D (Protein phosphatase 1D) inhibits [this gene product] [SPIKE; PMID 20451471]
Signalling regulators without a cited paper, each activates [this gene product]: AKT1, CLK2, MAPK8, RPS6KA5, STK17A [Wang]; DYRK3 [PhosphoNetworks, Wang]
AR (Androgen receptor) induces transcription of [this gene product] [DoRothEA-A, DoRothEA-reviews, HTRIdb, DoRothEA confidence A; PMID 17721441, 20610535]
DDB2 (DNA damage-binding protein 2) regulates transcription of [this gene product] [TRRUST; PMID 24953096]
ERCC2 (General transcription and DNA repair factor IIH helicase subunit XPD) regulates transcription of [this gene product] [TRRUST; PMID 24953096]
HMGA1 (High mobility group protein HMG-I/HMG-Y) represses transcription of [this gene product] [ExTRI, TRRUST, DoRothEA confidence D; PMID 17616660]
Deacetylation at Lys63 by SIRT1 [SIGNOR; PMID 30327428]
Deacetylation at Lys67 by SIRT1 [SIGNOR; PMID 30327428]
Phosphorylation at Ser173 by ATR [HPRD, KEA, PhosphoSite, SIGNOR; PMID 16540648]; ATM [HPRD, KEA, PhosphoSite, SIGNOR; PMID 16540648]; PRKDC [HPRD, KEA, PhosphoSite; PMID 16540648]
Phosphorylation at Ser196 by ATR [HPRD, KEA, PhosphoSite, REACH, RLIMS-P, SIGNOR, Sparser, phosphoELM; PMID 16540648, 18790090, 20451471, 23178497, 23861882, 24947324, 25912875, 27247238, 27827925, 29124689, 30327428, 34064641]; ATM [HPRD, KEA, PhosphoSite, SIGNOR, phosphoELM; PMID 16540648]; PRKDC [HPRD, KEA, PhosphoSite, phosphoELM; PMID 16540648]
Deacetylation at Lys215 by SIRT1 [SIGNOR; PMID 30327428]
Binding partners, no direction known: CLSPN [SPIKE; PMID 17196446]; ERCC6 [BioGRID, HPRD; PMID 8999876]; ERCC6 [BioGRID, HPRD; PMID 8999876]; GPN1 [HPRD, SPIKE; PMID 11058119]; NDEL1 [HuRI, IntAct; PMID 25416956, 32296183]; RASSF1 [HPRD, SPIKE; PMID 10888881, 17145710]; RPA4 [HPRD, Lit-BM-17; PMID 7565690]; TRIM27 [HuRI, IntAct; PMID 25416956, 32296183]; XAB2 [HPRD, Lit-BM-17, SPIKE; PMID 10944529]; [this gene product] [BioGRID, HINT; PMID 31962067, 23152873]

Intercellular roles and location: intracellular

Target: XPA
Identifier: P23025
Protein name: DNA repair protein complementing XP-A cells